MNXR206536: reaction in the MetaNetX namespace

Reaction: CO2 + 2H-1,4-Benzothiazine = 3,4-dihydro-1,4-benzothiazine-3-carboxylate
Not balanced or not checked.

The same reaction in each source database:
- VMH RE2028C: 3,4-dihydro-1,4-benzothiazine-3-carboxylate => 2 h + Carbon dioxide + Benzothiazine
